# ribonuclease MRP protein subunit SNM1
KEGG ortholog K14531
Symbol: SNM1

[Pathways]
- Ribosome biogenesis in eukaryotes (map03008)

[Functional classification]
- KEGG Orthology (KO) > Brite Hierarchies > Protein families: genetic information processing > Ribosome biogenesis
- KEGG Orthology (KO) > Brite Hierarchies > Protein families: genetic information processing > Mitochondrial biogenesis
- Ribosome biogenesis > Eukaryotic type > Pre-60S particles > RNases > RNase MRP
- Mitochondrial biogenesis > Mitochondrial DNA transcription, translation, and replication factors > Mitochondrial transcription and translation factors > RNase MRP

[Genes in model organisms]
- Saccharomyces cerevisiae (budding yeast): SNM1

[References]
- Schmitt ME and Clayton DA. Characterization of a unique protein component of yeast RNase MRP: an RNA-binding protein with a zinc-cluster domain. Genes Dev 8:2617-28 (1994) PMID:7958920
